# NtdR - Bacillales

Organism: Bacillales
Source: RegPrecise 3
Regulator type: Transcription factor
Regulation mode: activator
Genomes: Bacillus subtilis subsp. subtilis str. 168 (4 genes); Bacillus licheniformis DSM 13 (4 genes); Bacillus pumilus SAFR-032 (4 genes)
Most common sites: ATGTTACCGATTTCAG, CTGAAATCGGTAACAT, ATGGTATCGATTCCAT, ATGGAATCGATACCAT, CTGAAATCGATAACAT, ATGTCATCGATCTCAT

Regulated gene orthologs, most conserved first:
- ntdA (NTD biosynthesis operon protein NtdA): 3 of 3 genomes (BSU10550, BLi03946, BPUM_0280)
- ntdB (NTD biosynthesis operon putative hydrolase NtdB (EC 3.-.-.-)): 3 of 3 genomes (BSU10540, BLi03945, BPUM_0281)
- ntdC (NTD biosynthesis operon putative oxidoreductase NtdC (EC 1.-.-.-)): 3 of 3 genomes (BSU10530, BLi03944, BPUM_0282)
- ntdR (Transcriptional regulator of neotrehalosadiamine utilization, LacI family): 3 of 3 genomes (BSU10560, BLi03947, BPUM_0279)

Biological process: Neotrehalosadiamine biosynthesis
Effector: 3,3'-neotrehalosadiamine
Regulator family: LacI
